Organism: Exiguobacterium sp. (strain ATCC BAA-1283 / AT1b)

Member: Glycerol-3-phosphate dehydrogenase [NAD(P)+], gene gpsA (EAT1b_2989), UniProt C4L6M4, EC 1.1.1.94
  dihydroxyacetone phosphate + NADH + H(+) => sn-glycerol 3-phosphate + NAD(+) [RHEA:11092]
  dihydroxyacetone phosphate + NADPH + H(+) => sn-glycerol 3-phosphate + NADP(+) [RHEA:11096]
  Location: Cytoplasm
  Evidence for the pathway: by sequence model

Pathway: glycerophospholipid metabolism (membrane lipid metabolism) in Exiguobacterium sp. (strain ATCC BAA-1283 / AT1b).
